Caption: Figure 6. Schematic representation of the role of Cav-1 in glioblastoma. Gliomas are highly heterogeneous tumors that have been demonstrated to contain populations of cells with varied levels of Cav-1 expression. In this case, enhanced Cav-1 expression among a tumor cell prevents the activation of the TGFBRI/SMAD pathway, which, in turn, suppresses expression of integrin subunits at the transcriptional level and their subsequent signaling activity. Increased Cav-1 expression is also correlated with a decrease in the availability of matrix metallopeptidases, downregulated activity of the Erk1/2, PI3K/Akt and mTOR signaling pathways as well as the inhibition of the trans-membrane drug exporter p-gp. Together, this may implicate that tumors with increased Cav-1 levels are less likely to progress through the cell cycle or invade into surrounding tissues and are primed to undergo P53 mediated apoptosis, making these cells more easily targeted by standard chemotherapy regimens.
Paper: Caveolin-1 is a negative regulator of tumor growth in glioblastoma and modulates chemosensitivity to temozolomide. Kevin Quann, et al. Cell Cycle. 2013 May 15;12(10):1510-1520. PMC3680531, F6
Pathway figure: Caveolin-1 is a negative regulator of tumor growth in glioblastoma and modulates chemosensitivity to temozolomide
